Transport, Peroxisomal in an organism that the file does not name
Subsystem of Published model iPP668, a genome-scale metabolic model of an organism that the file does not name. It holds 13 reactions.
The model file names no subsystems; reactions are grouped by the subsystem or pathway that their identifiers have in BiGG, VMH, KEGG or MetaCyc, so a group may be only a fragment of its pathway.

1. AMPATP transporter  peroxisomal
   amp [glyoxysome] + atp [cytoplasm] + h [glyoxysome] -> amp [cytoplasm] + atp [glyoxysome] + h [cytoplasm]

2. Fatty acid peroxisomal transport via ABC system
   atp [glyoxysome] + h2o [glyoxysome] + tdcoa [cytoplasm] -> adp [glyoxysome] + h [glyoxysome] + pi [glyoxysome] + tdcoa [glyoxysome]

3. Fatty acid peroxisomal transport via ABC system
   atp [glyoxysome] + h2o [glyoxysome] + tdecoa [cytoplasm] -> adp [glyoxysome] + h [glyoxysome] + pi [glyoxysome] + tdecoa [glyoxysome]

4. Fatty acyl CoA peroxisomal transport via ABC system
   atp [glyoxysome] + h2o [glyoxysome] + pmtcoa [cytoplasm] -> adp [glyoxysome] + h [glyoxysome] + pi [glyoxysome] + pmtcoa [glyoxysome]

5. Fatty acyl CoA peroxisomal transport via ABC system
   atp [glyoxysome] + h2o [glyoxysome] + hdcoa [cytoplasm] -> adp [glyoxysome] + h [glyoxysome] + hdcoa [glyoxysome] + pi [glyoxysome]

6. Fatty acyl CoA transport via ABC system
   atp [glyoxysome] + h2o [glyoxysome] + stcoa [cytoplasm] -> adp [glyoxysome] + h [glyoxysome] + pi [glyoxysome] + stcoa [glyoxysome]

7. Fatty acyl CoA peroxisomal transport via ABC system
   atp [glyoxysome] + h2o [glyoxysome] + odecoa [cytoplasm] -> adp [glyoxysome] + h [glyoxysome] + odecoa [glyoxysome] + pi [glyoxysome]

8. Fatty acyl CoA peroxisomal transport via ABC system
   atp [glyoxysome] + h2o [glyoxysome] + ocdycacoa [cytoplasm] -> adp [glyoxysome] + h [glyoxysome] + ocdycacoa [glyoxysome] + pi [glyoxysome]

9. Fatty acid peroxisomal transport
   ttc [cytoplasm] -> ttc [glyoxysome]

10. Fatty acid peroxisomal transport
   hexc [cytoplasm] -> hexc [glyoxysome]

11. H2O transport  peroxisomal
   h2o [cytoplasm] <-> h2o [glyoxysome]

12. Oxidized thioredoxin peroxisomal transport via diffusion
   trdox [cytoplasm] <-> trdox [glyoxysome]

13. Reduced thioredoxin peroxisomal transport via diffusion
   trdrd [cytoplasm] <-> trdrd [glyoxysome]